Drug group: Serotonin-dopamine antagonist (SDA)
KEGG drug group DG03005

## Class
Neuropsychiatric agent

## Members
D00426  Risperidone (JP18/USP/INN)  <JP/US>
D01321  Zotepine (JAN/INN)  <JP>
Paliperidone
D05339  Paliperidone (JAN/USP/INN)  <JP/US>
D05340  Paliperidone palmitate (JAN/USAN)  <JP/US>
D02666  Iloperidone (USAN/INN)  <US>
D13099  Milsaperidone (USAN)

## Comment
Antipsychotic
